GNAI3: innate immunity interactions
Curated in InnateDB. Organism: Homo sapiens.

- ADRB2 interacts with GNAI3 (physical association). coimmunoprecipitation, epithelial cell, embryonic kidney cell line, PMID 23798571; affinity chromatography technology, PMID 23798571
- CCDC88A interacts with GNAI3 (physical association). anti bait coimmunoprecipitation, epithelial cell, cervical cancer cell line, PMID 21209316
- Complex of 3 interactors (physical association). anti bait coimmunoprecipitation, epithelial cell, cervical cancer cell line, PMID 21209316
- GPSM1 interacts with GNAI3 (physical association). anti bait coimmunoprecipitation, epithelial cell, cervical cancer cell line, PMID 21209316